perfluoroundecanoic acid
Oncorhynchus mykiss, Comparative Toxicogenomics Database, MeSH C586085

Perfluoroundecanoic acid binds to protein:
- ER (PMID 21163906)
